A KEGG ortholog group

## Pathways
ABC transporters (map02010)

## Functional classification
KEGG Orthology (KO) > Brite Hierarchies > Protein families: signaling and cellular processes > Transporters
Transporters > ABC transporters, prokaryotic type > Metallic cation, iron-siderophore and vitamin B12 transporters > Energy-coupling factor transporter

Name of this ortholog: energy-coupling factor transport system permease protein
KEGG ortholog K16785
Symbol: ecfT

## Genes in model organisms
Bacillus subtilis subsp. subtilis 168: ybaF, thiX
Mycobacterium tuberculosis H37Rv: Rv2325c
Synechocystis sp. PCC 6803: slr1978

## Cross-references
COG: COG0619
TC: 3.A.1.25 3.A.1.26 3.A.1.28 3.A.1.29 3.A.1.30 3.A.1.31 3.A.1.32 3.A.1.33

## References
Schyns G et al. Isolation and characterization of new thiamine-deregulated mutants of Bacillus subtilis. J Bacteriol 187:8127-36 (2005) doi:10.1128/JB.187.23.8127-8136.2005
Rodionov DA et al. A novel class of modular transporters for vitamins in prokaryotes. J Bacteriol 191:42-51 (2009) doi:10.1128/JB.01208-08
